Organism: Pseudomonas putida (strain W619)

Sub-pathway: ADP-L-glycero-beta-D-manno-heptose from D-glycero-beta-D-manno-heptose 7-phosphate
Step 1 of 4: Bifunctional protein HldE, gene hldE (PputW619_0532), UniProt B1J331, EC 2.7.1.167, 2.7.7.70
  D-glycero-beta-D-manno-heptose 7-phosphate + ATP = D-glycero-beta-D-manno-heptose 1,7-bisphosphate + ADP + H(+) [RHEA:27473]
  D-glycero-beta-D-manno-heptose 1-phosphate + ATP + H(+) = ADP-D-glycero-beta-D-manno-heptose + diphosphate [RHEA:27465]
  Function: Catalyzes the phosphorylation of D-glycero-D-manno-heptose 7-phosphate at the C-1 position to selectively form D-glycero-beta-D-manno-heptose-1,7-bisphosphate.
  Function: Catalyzes the ADP transfer from ATP to D-glycero-beta-D-manno-heptose 1-phosphate, yielding ADP-D-glycero-beta-D-manno-heptose.
  Evidence for the pathway: by sequence model
Step 3 of 4: Bifunctional protein HldE, gene hldE (PputW619_0532), UniProt B1J331, EC 2.7.1.167, 2.7.7.70
  D-glycero-beta-D-manno-heptose 7-phosphate + ATP = D-glycero-beta-D-manno-heptose 1,7-bisphosphate + ADP + H(+) [RHEA:27473]
  D-glycero-beta-D-manno-heptose 1-phosphate + ATP + H(+) = ADP-D-glycero-beta-D-manno-heptose + diphosphate [RHEA:27465]
  Function: Catalyzes the phosphorylation of D-glycero-D-manno-heptose 7-phosphate at the C-1 position to selectively form D-glycero-beta-D-manno-heptose-1,7-bisphosphate.
  Function: Catalyzes the ADP transfer from ATP to D-glycero-beta-D-manno-heptose 1-phosphate, yielding ADP-D-glycero-beta-D-manno-heptose.
  Evidence for the pathway: by sequence model

Pathway: ADP-L-glycero-beta-D-manno-heptose biosynthesis (nucleotide-sugar biosynthesis) in Pseudomonas putida (strain W619).
